Participants:
- 5'-triphosphoadenylyl-(2'->5')-adenylyl-(2'->5')-adenosine [pppA2'p5'A2'p5'A] (outside): CHEBI:67143; formula C30H34N15O25P5, charge -6; SMILES Nc1ncnc2c1ncn2[C@@H]1O[C@H](COP(=O)([O-])O[C@@H]2[C@H](O)[C@@H](COP(=O)([O-])O[C@@H]3[C@H](O)[C@@H](COP(=O)([O-])OP(=O)([O-])OP(=O)([O-])[O-])O[C@H]3n3cnc4c(N)ncnc43)O[C@H]2n2cnc3c(N)ncnc32)[C@@H](O)[C@H]1O
- 5'-triphosphoadenylyl-(2'->5')-adenylyl-(2'->5')-adenosine [pppA2'p5'A2'p5'A] (inside): CHEBI:67143; formula C30H34N15O25P5, charge -6; SMILES Nc1ncnc2c1ncn2[C@@H]1O[C@H](COP(=O)([O-])O[C@@H]2[C@H](O)[C@@H](COP(=O)([O-])O[C@@H]3[C@H](O)[C@@H](COP(=O)([O-])OP(=O)([O-])OP(=O)([O-])[O-])O[C@H]3n3cnc4c(N)ncnc43)O[C@H]2n2cnc3c(N)ncnc32)[C@@H](O)[C@H]1O
Reaction SMILES (left to right): NC1=NC=NC2=C1/N=C\N2[C@@H]1O[C@H](COP(=O)([O-])O[C@@H]2[C@H](O)[C@@H](COP(=O)([O-])O[C@@H]3[C@H](O)[C@@H](COP(=O)([O-])OP(=O)([O-])OP(=O)([O-])[O-])O[C@H]3N3/C=N\C4=C3N=CN=C4N)O[C@H]2N2/C=N\C3=C2N=CN=C3N)[C@@H](O)[C@H]1O>>NC1=NC=NC2=C1/N=C\N2[C@@H]1O[C@H](COP(=O)([O-])O[C@@H]2[C@H](O)[C@@H](COP(=O)([O-])O[C@@H]3[C@H](O)[C@@H](COP(=O)([O-])OP(=O)([O-])OP(=O)([O-])[O-])O[C@H]3N3/C=N\C4=C3N=CN=C4N)O[C@H]2N2/C=N\C3=C2N=CN=C3N)[C@@H](O)[C@H]1O
Status: approved, transport across a membrane, chemically balanced.

Enzymes curated in Swiss-Prot (19 proteins, 13 organisms):
- Homo sapiens (Human): GJA1, Gap junction alpha-1 protein (P17302; experimental; PMID:40010341); GJC1, Gap junction gamma-1 protein (P36383; experimental; PMID:40010341)
- Bos taurus (Bovine): GJA1, Gap junction alpha-1 protein (P18246; by similarity); GJC1, Gap junction gamma-1 protein (Q2HJ66; by similarity)
- Canis lupus familiaris (Dog) (Canis familiaris): GJC1, Gap junction gamma-1 protein (P28228; by similarity); GJA1, Gap junction alpha-1 protein (Q6S9C0; by similarity)
- Chlorocebus aethiops (Green monkey) (Cercopithecus aethiops): GJA1, Gap junction alpha-1 protein (Q6TYA9; by similarity)
- Cricetulus griseus (Chinese hamster) (Cricetulus barabensis griseus): GJC1, Gap junction gamma-1 protein (Q6R4A8; by similarity)
- Erinaceus europaeus (Western European hedgehog): GJA1, Gap junction alpha-1 protein (Q6TYA8; by similarity)
- Macaca fascicularis (Crab-eating macaque) (Cynomolgus monkey): GJA1, Gap junction alpha-1 protein (Q4R4S7; by similarity)
- Mesocricetus auratus (Golden hamster): GJC1, Gap junction gamma-1 protein (Q6PYT3; by similarity)
- Mus musculus (Mouse): Gja1, Gap junction alpha-1 protein (P23242; by similarity); Gjc1, Gap junction gamma-1 protein (P28229; by similarity)
- Oryctolagus cuniculus (Rabbit): GJA1, Gap junction alpha-1 protein (Q6TYA7; by similarity)
- Rattus norvegicus (Rat): Gjc1, Gap junction gamma-1 protein (A4GG66; by similarity); Gja1, Gap junction alpha-1 protein (P08050; by similarity)
- Sus scrofa (Pig): GJC1, Gap junction gamma-1 protein (A4GVD1; by similarity); GJA1, Gap junction alpha-1 protein (Q29101; by similarity)
- Ursus americanus (American black bear) (Euarctos americanus): GJA1, Gap junction alpha-1 protein (A6XKM2; by similarity)

Literature: PMID:40010341

These participants make up RHEA:85019: 5'-triphosphoadenylyl-(2'->5')-adenylyl-(2'->5')-adenosine(out) = 5'-triphosphoadenylyl-(2'->5')-adenylyl-(2'->5')-adenosine(in)
